Frizzled-5 (gene FZD5, UniProt Q13467, HMDBP07701, locus 2q33.3); also called Fz-5, FzE5, hFz5

Organism: Homo sapiens
Location: Cell membrane; Golgi apparatus membrane; Multi-pass membrane protein; Multi-pass membrane protein
General function: Involved in cell surface receptor linked signaling pathway
Specific function: Receptor for Wnt proteins. Most of frizzled receptors are coupled to the beta-catenin canonical signaling pathway, which leads to the activation of disheveled proteins, inhibition of GSK- 3 kinase, nuclear accumulation of beta-catenin and activation of Wnt target genes. A second signaling pathway involving PKC and calcium fluxes has been seen for some family members, but it is not yet clear if it represents a distinct pathway or if it can be integrated in the canonical pathway, as PKC seems to be required for Wnt-mediated inactivation of GSK-3 kinase. Both pathways seem to involve interactions with G-proteins. May be involved in transduction and intercellular transmission of polarity information during tissue morphogenesis and/or in differentiated tissues. Interacts specifically with Wnt5A to induce the beta- catenin pathway
Domains: Fz (PF01392), Frizzled (PF01534)

Associated metabolites:
Calcium

Gene Ontology:
Component: cell part; membrane
Function: molecular transducer activity; signal transducer activity; receptor activity; transmembrane receptor activity
Process: signaling; signaling pathway; cell surface receptor linked signaling pathway

References:
PMID 15815621, PMID 9707618, PMID 8626800, PMID 11408929, PMID 9054360